MNXR183093: reaction in the MetaNetX namespace

Reaction: GDP (MNXM1103285) + Fuc-3'-isoLM1 (MNXM13395) = GDP-L-fucose (MNXM1106004) + 3'-isoLM1 (MNXM735784)
Not balanced or not checked.
Compounds:
- GDP (MNXM1103285; chebi:58189), C10H12N5O11P2, charge -3, SMILES NC1=NC2=C(N=CN2[C@@H]2O[C@H](COP(=O)([O-])OP(=O)([O-])[O-])[C@@H](O)[C@H]2O)C(=O)N1
- Fuc-3'-isoLM1 (MNXM13395; keggG:G00048)
- GDP-L-fucose (MNXM1106004; seedM:cpd00272), C16H23N5O15P2, charge -2, SMILES C[C@@H]1O[C@@H](OP(=O)([O-])OP(=O)([O-])OC[C@H]2O[C@@H](N3C=NC4=C3N=C(N)NC4=O)[C@H](O)[C@@H]2O)[C@@H](O)[C@H](O)[C@@H]1O
- 3'-isoLM1 (MNXM735784; seedM:cpd21538)

The same reaction in each source database:
- ModelSEED rxn39629: GDP-L-fucose + 3'-isoLM1 = GDP + Fuc-3'-isoLM1
